# RYR2
Organism: Homo sapiens

Complexes listed under this subunit:
1. CASQ1, ASPH, TRDN, RYR2 [KEGG-MEDICUS]
2. Ryanodine 2 complex: RYR2 x4 [ComplexPortal, PDB; PMID 20961976, 14755292, 22822064, 15276012, 16084392, 18003898; PDB:8uq5]